Pathway figure: Notch cell signaling pathwayActivation occurs when Notch proteins on the cell membrane interact with Delta or Jagged family ligands on neighboring cells
Paper: Translational drugs targeting cancer stem cells in triple-negative breast cancer. Felipe P. de Oliveira, et al. Mol Ther Oncol. 2025 Sep 18;33(3). PMC12269295, F4
Candidate Homo sapiens genes, from OCR of the figure and alias matching: PSMB6, YY1, DLL1, CSHL1, RBPJ, SMPX, SGCG, NOTCH1, NOTCH2, NOTCH3, NOTCH4

Caption: Notch cell signaling pathwayActivation occurs when Notch proteins on the cell membrane interact with Delta or Jagged family ligands on neighboring cells. This leads to proteolytic cleavage of Notch and release of the intracellular domain (NICD), which translocates to the nucleus and regulates the expression of genes involved in cell differentiation, development, and tissue maintenance
